Antifungals that target ergosterol and its biosynthesis
Candidiasis and Mechanisms of Antifungal Resistance. Somanon Bhattacharya, et al. Antibiotics (Basel). 2020 Jun;9(6):312. PMC7345657, F1

Antifungals that target ergosterol and its biosynthesis. (A) Ergosterol biosynthetic Pathway with different antifungals targeting different enzymes in the pathway. (B) Mechanism of action of azole antifungals.
